# CREB-binding protein (gene CREBBP, UniProt Q92793, HMDBP00014, locus 16p13.3)

Organism: Homo sapiens
EC: 2.3.1.48, 2.3.1.-
Location: Nucleus
General function: Involved in transcription cofactor activity
Specific function: Acetylates histones, giving a specific tag for transcriptional activation. Also acetylates non-histone proteins, like NCOA3 and FOXO1. Binds specifically to phosphorylated CREB and enhances its transcriptional activity toward cAMP-responsive genes. Acts as a coactivator of ALX1 in the presence of EP300.
Domains: Bromodomain (PF00439), Creb_binding (PF09030), DUF902 (PF06001), KAT11 (PF08214), KIX (PF02172), zf-TAZ (PF02135), ZZ (PF00569)

## Reactions
Acetyl-CoA+[histone] = Coenzyme A+acetyl-[histone] (experimental data)

## Associated metabolites
Cyclic AMP; Acetyl-CoA; Coenzyme A; TGF-beta

## Pathways
Adherens junction (map04520); Cell cycle (map04110); Epstein-Barr virus infection (map05169); Hepatitis B (map05161); Herpes simplex virus 1 infection (map05168); HIF-1 signaling pathway (map04066); Human T-cell leukemia virus 1 infection (map05166); Huntington disease (map05016); Influenza A (map05164); JAK-STAT signaling pathway (map04630); Long-term potentiation (map04720); Melanogenesis (map04916); Notch signaling pathway (map04330); Prostate cancer (map05215); Renal cell carcinoma (map05211); TGF-beta signaling pathway (map04350); Tuberculosis (map05152); Viral carcinogenesis (map05203); Wnt signaling pathway (map04310)

## Gene Ontology
Biological process: small molecule metabolic process; innate immune response; virus-host interaction; cellular lipid metabolic process; cell proliferation; Notch signaling pathway; regulation of transcription from RNA polymerase II promoter in response to hypoxia; embryonic digit morphogenesis; germ-line stem cell maintenance; homeostatic process; N-terminal peptidyl-lysine acetylation; protein complex assembly; regulation of S phase; regulation of smoothened signaling pathway; transcription initiation from RNA polymerase II promoter
Cellular component: cytoplasm; condensed chromosome outer kinetochore; histone acetyltransferase complex; nuclear body; nuclear chromatin; transcription factor complex
Component: macromolecular complex; protein complex; histone acetyltransferase complex; organelle; membrane-bounded organelle; intracellular membrane-bounded organelle; nucleus
Function: ion binding; cation binding; metal ion binding; binding; catalytic activity; transition metal ion binding; zinc ion binding; transferase activity; transferase activity, transferring acyl groups; transferase activity, transferring acyl groups other than amino-acyl groups; acyltransferase activity; acetyltransferase activity; n-acetyltransferase activity; lysine n-acetyltransferase activity; histone acetyltransferase activity; transcription coactivator activity; protein binding; transcription factor binding; transcription cofactor activity
Molecular function: metal ion binding; zinc ion binding; signal transducer activity; chromatin binding; core promoter proximal region sequence-specific DNA binding; histone acetyltransferase activity; MRF binding; RNA polymerase II activating transcription factor binding; RNA polymerase II core promoter proximal region sequence-specific DNA binding transcription factor activity involved in negative regulation of transcription; RNA polymerase II transcription coactivator activity; RNA polymerase II transcription factor binding transcription factor activity involved in negative regulation of transcription
Process: cellular process; cellular component organization at cellular level; organelle organization; chromosome organization; chromatin organization; chromatin modification; covalent chromatin modification; histone modification; histone acetylation; biological regulation; regulation of biological process; regulation of metabolic process; regulation of macromolecule metabolic process; regulation of gene expression; regulation of transcription; regulation of transcription, dna-dependent

## References
PMID 19608861, PMID 18669648, PMID 19690332, PMID 8684459, PMID 8917528, PMID 9528808, PMID 11463834, PMID 11559821, PMID 11349124, PMID 11481323, PMID 11864910, PMID 11744733, PMID 15075319, PMID 14716005, PMID 15706485, PMID 16916647, PMID 19413330, PMID 9238046, PMID 9177780, PMID 8782817, PMID 11157802, PMID 9707565, PMID 10347196, PMID 10077561, PMID 10490106, PMID 10866662, PMID 11154691, PMID 11514544, PMID 11568182, PMID 11971985, PMID 12738767, PMID 12730195, PMID 15126506, PMID 15488321, PMID 17525332, PMID 18316612, PMID 11959977, PMID 11742995, PMID 14744133, PMID 11331617, PMID 12114483, PMID 12566391